RB1: pathway-derived functional interactions
Reactome functional interaction network. Organism: Homo sapiens.

RB1 acts on [activation, same complex, shared input] PPARG.
RB1 acts on [activation] ASF1A, CABIN1, GPS2, H1-0, H3-3A, H3C1, H3C15, H4C1, HCBF-C, HIRA, HMGA1, HMGA2, MEF2C, NCOR1, NCOR2, NFYA, NFYB, RXRA, SP3, TAF1, TBL1X, TBL1XR1, UBN1.
RB1 acts on [catalysis, shared input] RPS27A, UBA52, UBB, UBC.
RB1 acts on and is acted on by [activation, expression control] ATF2.
RB1 acts on and is inhibited (-) by [activation, inhibition, same complex, shared input] HDAC3.
RB1 acts on and is inhibited (-) by [activation, inhibition] EP400, LMNB1, YAP1, ZNF521.
RB1 inhibits (-) [inhibition] TBP.
RB1 inhibits (-) and is acted on by [activation, expression control, inhibition, same complex, shared input] E2F1.
RB1 inhibits (-) and is acted on by [activation, inhibition, same complex, shared input] E2F2, E2F3, TFDP1, TFDP2.
RB1 inhibits (-) and is acted on by [activation, inhibition] ATF7, PAX3, POLR2, SP1.
RB1 inhibits (-) and is acted on by [expression control, inhibition, same complex, shared input] SPI1.
RB1 is acted on by [activation, catalysis] PPP2R3B.
RB1 is acted on by [activation, predicted] MDM2.
RB1 is acted on by [activation, same reaction] SIRT1.
RB1 is acted on by [activation] CASP3, CCNA2, CREBBP, EP300, PCNA, PPP2CA, RAF1.
RB1 is acted on by [catalysis] ADRM1, PSMA1, PSMA2, PSMA3, PSMA4, PSMA5, PSMA6, PSMA7, PSMB1, PSMB2, PSMB3, PSMB4, PSMB5, PSMB6, PSMB7, PSMC1, PSMC2, PSMC3, PSMC4, PSMC5, PSMC6, PSMD1, PSMD11, PSMD12, PSMD13, PSMD14, PSMD2, PSMD3, PSMD6, PSMD7, PSMD8, SEM1.
RB1 is acted on by [expression control, same complex, same reaction, shared input] CEBPA.
RB1 is acted on by [expression control] ATF1, EGR1, PAX5, TAL1.
RB1 is functionally linked, without direction, to [activation, catalysis, inhibition, same complex, shared input] CDK2.
RB1 is functionally linked, without direction, to [activation, catalysis, inhibition] CCND1, CCND2, CCND3, CDK4, CDK6.
RB1 is functionally linked, without direction, to [activation, inhibition, same complex, shared input] CCNE1.
RB1 is functionally linked, without direction, to [activation, inhibition] CDKN2A.
RB1 is functionally linked, without direction, to [catalysis, inhibition, shared input] CDKN1B.
RB1 is functionally linked, without direction, to [catalysis, inhibition] CDKN1A.
RB1 is functionally linked, without direction, to [expression control, inhibition] TP53.
RB1 is functionally linked, without direction, to [same complex, same reaction, shared input] NCAPD3, NCAPG2, NCAPH2, SMC2, SMC4.
RB1 is functionally linked, without direction, to [same complex, shared input] AATF, ANAPC1, ANAPC10, ANAPC11, ANAPC15, ANAPC16, ANAPC2, ANAPC4, ANAPC5, ANAPC7, CBX4, CDC16, CDC23, CDC26, CDC27, CTBP1, DKFZP686E07254, DNMT1, E2F4, ELF1, FZR1, HDAC1, HES1, JUN, RACK1, RBBP4, SKP2, SMARCA2, SUV39H1, UBE2C, UBE2D1, UBE2E1, UBE2S.
RB1 is functionally linked, without direction, to [same complex] ABL1, FOXM1, JAK2, PPARA.
RB1 is functionally linked, without direction, to [same reaction] CCNA1, CDK5, CEBPB, CEBPD, MAF, MAPK1, MAPK11, MAPK14, MAPK3, MAPK9, MITF, MYOD1, PRMT5, RBP2, WWTR1.
RB1 is functionally linked, without direction, to [shared input] GSC, TP73.
RB1 is inhibited by (-) [inhibition, same complex, same reaction, shared input] RUNX2.
RB1 is inhibited by (-) [inhibition, same complex, shared input] CCNE2.
RB1 is inhibited by (-) [inhibition] CBFB, NPM1.